# CDH15
Organism: Homo sapiens
Protein name: Cadherin-15

Ligands in cell-cell communication lists:
1. CDH15 (Cadherin-15): listed by CellChatDB v2, NicheNet v1, NicheNet v2; CDH signalling; cell-cell contact; KEGG: hsa04514